Ortholog: magnesium transporter
KEGG ortholog K16073
Symbol: ALR, MNR

Functional classification
* KEGG Orthology (KO) > Brite Hierarchies > Protein families: signaling and cellular processes > Transporters
* Transporters > Other transporters > Pores ion channels

Genes in model organisms
* Saccharomyces cerevisiae (budding yeast): ALR2, MNR2, ALR1
* Schizosaccharomyces pombe (fission yeast): SPOM_SPBC27B12.12C, mnr2

Cross-references
* COG: COG0598
* TC: 1.A.35.2

References
* Niegowski D and Eshaghi S. The CorA family: structure and function revisited. Cell Mol Life Sci 64:2564-74 (2007) doi:10.1007/s00018-007-7174-z
* Papp-Wallace KM and Maguire ME. Bacterial homologs of eukaryotic membrane proteins: the 2-TM-GxN family of Mg(2+) transporters. Mol Membr Biol 24:351-6 (2007) doi:10.1080/09687680701441883
